MNXR201784: reaction in the MetaNetX namespace

Reaction: L-lysyl-[lipoyl-carrier protein] + N(6)-[(R)-dihydrolipoyl]-5'-AMP = N(6)-[(R)-dihydrolipoyl]-L-lysyl-[lipoyl-carrier protein] + AMP
Not balanced or not checked.
Compounds:
- L-lysyl-[lipoyl-carrier protein] (MNXM1090150; rheaG:10500)
- N(6)-[(R)-dihydrolipoyl]-5'-AMP (MNXM814747; chebi:192510), C18H27N5O8PS2, charge -1, SMILES NC1=NC=NC2=C1N=CN2[C@@H]1O[C@H](COP(=O)([O-])OC(=O)CCCC[C@@H](S)CCS)[C@@H](O)[C@H]1O
- N(6)-[(R)-dihydrolipoyl]-L-lysyl-[lipoyl-carrier protein] (MNXM1091229; rheaG:16355)
- AMP (MNXM728294; chebi:456215), C10H12N5O7P, charge -2, SMILES NC1=NC=NC2=C1N=CN2[C@@H]1O[C@H](COP(=O)([O-])[O-])[C@@H](O)[C@H]1O

The same reaction in each source database:
- Rhea 72719: N(6)-[(R)-dihydrolipoyl]-5'-AMP + L-lysyl-[lipoyl-carrier protein] = N(6)-[(R)-dihydrolipoyl]-L-lysyl-[lipoyl-carrier protein] + AMP + 2 H(+)
